Left side:
- Fe(III)-[N-(2,3-dihydroxybenzoyl)-L-serine]2: CHEBI:143012; formula C20H15FeN2O11, charge -2; SMILES O=C1N[C@H](C(=O)[O-])COC(=O)[C@H](CO)NC(=O)c2cccc3c2O[Fe-]2(Oc4cccc1c4O2)O3
- H2O [water]: CHEBI:15377; formula H2O, charge 0; SMILES O
- H(+) [hydron]: CHEBI:15378; formula H, charge 1; SMILES [H+]
Right side:
- Fe(III)-[N-(2,3-dihydroxybenzoyl)-L-serine]: CHEBI:143010; formula C10H8FeNO6, charge 0; SMILES O=C(N[C@@H](CO)C(=O)[O-])c1cccc2c1O[Fe+]O2
- N-(2,3-dihydroxybenzoyl)-L-serine [N-(2,3-dihydroxybenzoyl)-L-serinate]: CHEBI:58154; formula C10H10NO6, charge -1; SMILES O=C(N[C@@H](CO)C(=O)[O-])c1cccc(O)c1O
Reaction SMILES (left to right): O=C1N[C@H](C(=O)[O-])COC(=O)[C@H](CO)NC(=O)C2=C3O[Fe-]4(OC5=CC=CC1=C5O4)OC3=CC=C2.[H]O[H].[H+]>>O=C(N[C@@H](CO)C(=O)[O-])C1=C2O[Fe+]OC2=CC=C1.O=C(N[C@@H](CO)C(=O)[O-])C1=CC=CC(O)=C1O
Status: approved, chemically balanced.

Enzymes curated in Swiss-Prot (5 proteins, 5 organisms):
- Escherichia coli (strain K12): fes, Iron(III) enterobactin esterase (P13039; physiological direction left-to-right; experimental; PMID:8148617)
- Pseudomonas aeruginosa (strain ATCC 15692 / DSM 22644 / CIP 104116 / JCM 14847 / LMG 12228 / 1C / PRS 101 / PAO1): pfeE, Iron(III) enterobactin esterase (Q9I0F2; physiological direction left-to-right; experimental; PMID:30086222)
- Dickeya dadantii (strain 3937) (Erwinia chrysanthemi (strain 3937)): fes, Iron(III) enterobactin esterase (O51900; physiological direction left-to-right; by similarity)
- Escherichia coli O6:H1 (strain CFT073 / ATCC 700928 / UPEC): fes, Iron(III) enterobactin esterase (A0A0H2V760; physiological direction left-to-right; by similarity)
- Yersinia enterocolitica: fes, Iron(III) enterobactin esterase (Q56855; physiological direction left-to-right; by similarity)

Literature: PMID:1534808, PMID:3040679, PMID:4330269, PMID:150859, PMID:8148617, PMID:30086222

These participants make up RHEA:59264: Fe(III)-[N-(2,3-dihydroxybenzoyl)-L-serine]2 + H2O + H(+) = Fe(III)-[N-(2,3-dihydroxybenzoyl)-L-serine] + N-(2,3-dihydroxybenzoyl)-L-serine
Cross-references: EcoCyc RXN-20024; MetaCyc RXN-20024
Comment: RHEA:59264 part of RHEA:30111
